ADNP2
Organism: Homo sapiens
Identifier: Q6IQ32
Protein name: Activity-dependent neuroprotector homeobox protein 2

Regulation collected from pathway and interaction resources:
Binding partners, no direction known: CBX1 [HINT, IntAct; PMID 21888893, 33961781, 35271311]; CBX3 [HINT, HuRI, IntAct; PMID 21888893, 33961781, 32296183]; NFYC [SPIKE; PMID 20936779]

Intercellular roles and location: intracellular